Organism: Gloeothece citriformis (strain PCC 7424) (Cyanothece sp. (strain PCC 7424))

Sub-pathway: (S)-tetrahydrodipicolinate from L-aspartate
Step 4 of 4: 4-hydroxy-tetrahydrodipicolinate reductase, gene dapB (PCC7424_0311), UniProt B7KBV6, EC 1.17.1.8
  (S)-2,3,4,5-tetrahydrodipicolinate + NAD(+) + H2O = (2S,4S)-4-hydroxy-2,3,4,5-tetrahydrodipicolinate + NADH + H(+) [RHEA:35323]
  (S)-2,3,4,5-tetrahydrodipicolinate + NADP(+) + H2O = (2S,4S)-4-hydroxy-2,3,4,5-tetrahydrodipicolinate + NADPH + H(+) [RHEA:35331]
  Location: Cytoplasm
  Function: Catalyzes the conversion of 4-hydroxy-tetrahydrodipicolinate (HTPA) to tetrahydrodipicolinate.
  Evidence for the pathway: by sequence model

Sub-pathway: LL-2,6-diaminopimelate from (S)-tetrahydrodipicolinate (aminotransferase route)
Step 1 of 1: LL-diaminopimelate aminotransferase, gene dapL (PCC7424_4059), UniProt B7KL61, EC 2.6.1.83
  (2S,6S)-2,6-diaminopimelate + 2-oxoglutarate = (S)-2,3,4,5-tetrahydrodipicolinate + L-glutamate + H2O + H(+) [RHEA:23988]
  Cofactors: pyridoxal 5'-phosphate
  Function: Involved in the synthesis of meso-diaminopimelate (m-DAP or DL-DAP), required for both lysine and peptidoglycan biosynthesis. Catalyzes the direct conversion of tetrahydrodipicolinate to LL-diaminopimelate.
  Evidence for the pathway: by sequence model

Sub-pathway: DL-2,6-diaminopimelate from LL-2,6-diaminopimelate
Step 1 of 1: Diaminopimelate epimerase, gene dapF (PCC7424_5143), UniProt B7KH06, EC 5.1.1.7
  (2S,6S)-2,6-diaminopimelate = meso-2,6-diaminopimelate [RHEA:15393]
  Location: Cytoplasm
  Evidence for the pathway: by sequence model

Pathway: L-lysine biosynthesis via DAP pathway (amino-acid biosynthesis) in Gloeothece citriformis (strain PCC 7424) (Cyanothece sp. (strain PCC 7424)).
